Possible Homo sapiens genes, matched automatically to the figure's text: CASP12, CASP1, CASP2, CASP3, AKT1, APAF1, ATF6, AIM2, CASP14, IRF1, MTOR, NLRP3, EIF2AK3, RIPK1, CASP4, CASP5, CASP6, CASP7, CASP8, CASP9, CASP10, IL18, IL33, ERN1, SDHB, ZBP1, RIPK3

Caption: Possible integrated mechanism of cell injury and its relationship with microcephaly ZIKV-induced and cell death. Cell injury is determined by a complex physiopathological response, in which apoptosis, necrosis, necroptotic cell death pathway, pyroptosis, paraptosis, and autophagy can directly impact on the development of microcephaly during ZIKV congenital infection or in the death of glial cells or neurons. Classic apoptosis, associated with the progression of extrinsic and intrinsic pathways, results in the activation of caspase 3, which is responsible for programmed cell death in cells of the neural parenchyma and thereby aggravates microcephaly. The cell stress and neuroinflammatory responses promote activation of the necroptotic cell death pathway which triggers an antiviral response in neurons regulated by actuation of ZBP1, RIPK1/RIPK3, IRF1, IRG5, and itaconate. In the neural parenchyma, with a loss of tissue architecture, intense cellular damage aggravated by neuroinflammation, and extravasation of the enzymatic content, can result in the destruction of neurons and glial cells by necrosis induced by ZIKV in microcephaly cases. Another type of cell death associated with microcephaly, which is dependent on inflammasome activation, is pyroptosis. In the inflammasome, receptors (e.g., NLRP3 and AIM2) recognize ZIKV PAMPs and release caspase 1, which, once activated, promotes IL-1β, IL-18, and IL-33 maturation; these cytokines enhance the neuroinflammatory response and promote the development of microcephaly. In addition, caspase 1 provokes pyroptosis and cell death in the neural parenchyma during ZIKV-induced microcephaly. Regarding mitochondrial damage, a new type of cell death known as paraptosis causes massive cytoplasmic vacuolization in neuronal and glial cells mainly astrocytes. This relationship intensifies the response to PIK3, IRE1, PERK, and ATF-6, endoplasmic reticulum stress, and ROS. Finally, during autophagy, two ZIKV proteins (NS4A and NS4B) modulate the PIK3/AKt1 pathway, inhibiting neurogenesis and AKt1 and mTOR responses, increasing autophagic activity, and resulting in deleterious effects in vitro in neurosphere leading human fetal neural stem cells (fNSCs) to cell death.
Paper: Cell Death And Zika Virus: An Integrated Network Of The Mechanisms Of Cell Injury. Jorge Rodrigues de Sousa, et al. Infect Drug Resist. 2019;12:2917-2921. PMC6750865, Figure 1
Pathway figure: Possible integrated mechanism of cell injury and its relationship with microcephaly ZIKV-induced and cell death
